MIR675 (Homo sapiens): relations recorded in Comparative Toxicogenomics Database

MIR675 is affected by 17beta-estradiol [PMID 22950660]; Licochalcone B [PMID 33647349]; doxorubicin [PMID 26842497]; progesterone [PMID 22950660]; sodium arsenite [PMID 34032870].